Cytotoxic effects of deoxynivalenol (DON) and mechanisms of diarrhea induction
Nutrition strategies to control post-weaning diarrhea of piglets: From the perspective of feeds. Qingsong Tang, et al. Anim Nutr. 2024 Jun;17(NA). PMC11127239, F2

Cytotoxic effects of deoxynivalenol (DON) and mechanisms of diarrhea induction. DON activates p38 signaling and triggers autophagy via LC3B and helps diarrhea virus evade natural immunity in the STING signaling pathway, leading to massive viral production. DON enhances the inflammatory response through the NLRP3 signaling pathway. DON induces production of ROS, leading to mitochondrial damage and activation of Ca2+. DON induces ferroptosis through FTL. DON with diarrhea virus stimulates inflammatory cytokine production and induces Cl− secretion via cAMP, cGMP and Ca2+ signaling. In addition, DON with pathogen infection decreased TJ protein expression and increased intestinal intercellular permeability. PEDV = porcine epidemic diarrhea virus; TLRs = toll-like receptors; NHE3 = Na+/H+ exchanger 3; CFTR = cystic fibrosis transmembrane conductance regulator; TMEM16A = transmembrane protein 16A; CaCC = calcium-activated chloride channels; AQPs = aquaporins; p38 = p38 mitogen-activated protein kinase; LC3B = light chain 3 β; STING = stimulator of interferon genes; NLRP3 = nod-like receptor 3; NF-κB = nuclear factor-κB; IFN-Ⅰ = interferon-Ⅰ; IL-1β = interleukin-1β; IL-6 = interleukin-6; IL-8 = interleukin-8; TNF-α = necrosis factor-α; IFN-γ = interferon-γ; NKCC1 = Na+–K+–2Cl− cotransporter 1; ZO-1 = zonula occludens-1; cAMP = cyclic adenosine 3′–5′-monophosphate; cGMP = cyclic guanosine 3′–5′-monophosphate; ROS = reactive oxygen species; FTL = ferritin light chain

Possible Homo sapiens genes, matched automatically to the figure's text: CFTR, NLRP3, FTL
